PRKCA (protein kinase C alpha)
Gallus gallus, PhosphoSitePlus kinase-substrate dataset

Notation: residue and position, then seven residues on each side, with modifiable residues in lower case

Substrates (6):
- CALD1 (caldesmon 1): S615 RAEFLNKsAQKSGMK in Caldesmon (in vitro, human kinase); S602 CFsPKGSsLKIEERA in Caldesmon (in vitro, human kinase)
- CDK1 (cyclin dependent kinase 1): S277 YDPAKRIsGKMALNH in Pkinase (in vitro, human kinase)
- VCL (vinculin): S1114 VREAEAAsIKIRTDA (in vitro, human kinase); S1102 NAQNLMQsVKETVRE (in vitro, human kinase)
- LMNB2 (lamin B2): S410 SsTSLVRssRGKRRR (in vitro, cow kinase); S411 sTSLVRssRGKRRRI (in vitro, cow kinase)
- SRC (SRC proto-oncogene, non-receptor tyrosine kinase): S12 KSKPKDPsQRRRsLE (in vivo and in vitro, human kinase)
- MARCKS (myristoylated alanine rich protein kinase C substrate): S124 KKKKKRFsFKKsFKL in MARCKS (in vitro, human kinase); S132 FKKsFKLsGFsFKKN in MARCKS (in vitro, human kinase); S135 sFKLsGFsFKKNKKE in MARCKS (in vitro, human kinase); S128 KRFsFKKsFKLsGFs in MARCKS (in vitro, human kinase)
